Pathway figure: FOLATE-ALCOHOL AND CANCER PATHWAY HYPOTHESES
Paper: Alcohol intake and folate antagonism via CYP2E1 and ALDH1: Effects on oral carcinogenesis. Phillip H. Hwang, et al. Med Hypotheses. ;78(2):197-202. PMC3250228, F3
Text mining of the figure suggests these Homo sapiens genes: CBS, MTHFR, CYP2E1, DHFR, ALDH1L1
Text mining of the figure suggests these Mus musculus genes: Cbs, thf, Mthfr, Cyp2e1, Dhfr, Aldh1l1

Caption: MODEL OF FOLATE-ALCOHOL AND CANCER PATHWAY HYPOTHESES
